Acetoin degradation in Staphylococcus aureus (strain MSSA476)

Class: Ketone degradation

Member: NAD-independent protein lysine deacetylase, gene acuC (SAS1661), UniProt Q6G8J2, EC 3.5.1.-
  N(6)-acetyl-L-lysyl-[protein] + H2O = L-lysyl-[protein] + acetate [RHEA:58108]
